MNXR184758: non-reducing end alpha-L-arabinofuranosidase

Reaction: alpha-L-arabinofuranose (MNXM735718) + an alpha(1,5)-L-arabinan with alpha(1,3) branching (MNXM743786) = an alpha(1,5)-L-arabinan with alpha(1,2) and alpha(1,3) branching (MNXM743797) + H2O (WATER)
Mass and charge balanced.
Compounds:
- alpha-L-arabinofuranose (MNXM735718; chebi:28772), C5H10O5, charge 0, SMILES OC[C@@H]1O[C@@H](O)[C@H](O)[C@H]1O
- an alpha(1,5)-L-arabinan with alpha(1,3) branching (MNXM743786; metacycM:Alpha-1-3-Branched-Arabinans), C35H56O29*2, charge 0, SMILES [*]OC[C@@H]1O[C@@H](OC[C@@H]2O[C@@H](OC[C@@H]3O[C@@H](OC[C@@H]4O[C@@H](OC[C@@H]5O[C@@H](OC[C@@H]6O[C@@H](O[*])[C@H](O)[C@H]6O)[C@H](O)[C@H]5O)[C@H](O)[C@H]4O)[C@H](O)[C@H]3O)[C@H](O)[C@H]2O[C@@H]2O[C@@H](CO)[C@H](O)[C@H]2O)[C@H](O)[C@H]1O
- an alpha(1,5)-L-arabinan with alpha(1,2) and alpha(1,3) branching (MNXM743797; metacycM:Branched-L-arabinans), C40H64O33*2, charge 0, SMILES [*]OC[C@@H]1O[C@@H](OC[C@@H]2O[C@@H](OC[C@@H]3O[C@@H](OC[C@@H]4O[C@@H](OC[C@@H]5O[C@@H](OC[C@@H]6O[C@@H](O[*])[C@H](O)[C@H]6O)[C@H](O)[C@H]5O)[C@H](O[C@@H]5O[C@@H](CO)[C@H](O)[C@H]5O)[C@H]4O)[C@H](O)[C@H]3O)[C@H](O)[C@H]2O[C@@H]2O[C@@H](CO)[C@H](O)[C@H]2O)[C@H](O)[C@H]1O
- H2O (WATER; mnx:WATER), H2O, charge 0, SMILES [H]O[H]
EC numbers: 3.2.1.55 (non-reducing end alpha-L-arabinofuranosidase)

The same reaction in each source database:
- MetaCyc RXN-19758: an alpha(1,5)-L-arabinan with alpha(1,2) and alpha(1,3) branching + H2O => an alpha(1,5)-L-arabinan with alpha(1,3) branching + alpha-L-arabinofuranose
- ModelSEED rxn42699: H2O + Branched-L-arabinans = alpha-L-Arabinose + Alpha-1-3-Branched-Arabinans
